# Undecaprenyl-diphospho-N-acetylmuramoyl-(N-acetylglucosamine)-L-alanyl-gamma-D-glutamyl-L-lysyl-D-alanyl-D-lactate
KEGG compound C20875
Also called: GlcNAc-(1->4)-Mur2Ac(oyl-L-Ala-gamma-D-Glu-L-Lys-D-Ala-D-Lac)-diphosphoundecaprenol; GlcNAc-(1->4)-MurNAc(oyl-L-Ala-gamma-D-Glu-L-Lys-D-Ala-D-Lac)-diphosphoundecaprenol

[Properties]
* Formula: C94H155N7O27P2
* Exact mass: 1876.0446
* Mol weight: 1877.21

[Pathways]
* Vancomycin resistance (map01502)

[Classification]
* Lipids > PR  Prenol lipids > PR03 Polyprenols > PR0303 Bactoprenol diphosphates

[Cross-references]
* PubChem: 254741341
